DLX3: innate immunity interactions
Curated in InnateDB. Organism: Homo sapiens.

- DLX3 interacts with CCND1 (physical association; CCND1 dna). chromatin immunoprecipitation assay, epidermal cell, foreskin keratinocyte cell line, PMID 28186503
- DLX3 interacts with CCNE1 (physical association; CCNE1 dna). chromatin immunoprecipitation assay, epidermal cell, foreskin keratinocyte cell line, PMID 28186503
- DLX3 interacts with CLIC4 (physical association; CLIC4 dna). chromatin immunoprecipitation assay, epidermal cell, foreskin keratinocyte cell line, PMID 28186503
- DLX3 interacts with DSP (physical association; DSP dna). chromatin immunoprecipitation assay, epidermal cell, foreskin keratinocyte cell line, PMID 28186503
- DLX3 interacts with EVPL (physical association; EVPL dna). chromatin immunoprecipitation assay, epidermal cell, foreskin keratinocyte cell line, PMID 28186503
- DLX3 interacts with FABP5 (physical association; FABP5 dna). chromatin immunoprecipitation assay, epidermal cell, foreskin keratinocyte cell line, PMID 28186503
- DLX3 interacts with GRHL3 (physical association; GRHL3 dna). chromatin immunoprecipitation assay, epidermal cell, foreskin keratinocyte cell line, PMID 28186503
- DLX3 interacts with KLF4 (physical association; KLF4 dna). chromatin immunoprecipitation assay, epidermal cell, foreskin keratinocyte cell line, PMID 28186503
- DLX3 interacts with MSX2 (physical association; MSX2 dna). chromatin immunoprecipitation assay, epidermal cell, foreskin keratinocyte cell line, PMID 28186503
- DLX3 interacts with NOTCH1 (physical association). chromatin immunoprecipitation assay, epidermal cell, foreskin keratinocyte cell line, PMID 28186503